MNXR171127: reaction in the MetaNetX namespace

Reaction: (1E)-4-oxobut-1-ene-1,2,4-tricarboxylate = (3Z)-2-oxo-4-carboxy-3-hexenedioate
Mass and charge balanced.
Compounds:
- (1E)-4-oxobut-1-ene-1,2,4-tricarboxylate (MNXM162444; chebi:57471), C7H3O7, charge -3, SMILES O=C([O-])/C=C(\CC(=O)C(=O)[O-])C(=O)[O-]
- (3Z)-2-oxo-4-carboxy-3-hexenedioate (MNXM722850; chebi:142690), C7H3O7, charge -3, SMILES O=C([O-])C/C(=C/C(=O)C(=O)[O-])C(=O)[O-]
EC numbers: 5.3.3

The same reaction in each source database:
- Rhea 58504: (1E)-4-oxobut-1-ene-1,2,4-tricarboxylate = (3Z)-2-oxo-4-carboxy-3-hexenedioate
- SABIO-RK 14843: (4E)-Oxalomesaconate = (3Z)-2-Keto-4-carboxy-3-hexenedioate
